Tetrazolium violet (cpd30642) in ModelSEED biochemistry

Formed in:
- Tetrazolium violet [inside] <=> Tetrazolium violet [outside] (rxn39105)